Type: protein
Organism: Homo sapiens

Curated causal relations that act on it:
1. Ub:E2 (complex: E2 conjugating enzyme, Ubiquitin) up-regulates the activity of [this protein] by ubiquitination.
  Evidence (PMID 34199813; Homo sapiens): The ubiquitination process is mediated sequentially by three classes of enzymes consisting of a Ub-activating enzyme E1, a Ub-conjugating enzyme E2, and a Ub ligase E3. Ub is first activated by E1 in an adenosine 5′-triphosphate (ATP)-dependent manner t

Regulated entity: TRIM47
Identifier: Q96LD4
Protein name: E3 ubiquitin-protein ligase TRIM47